Taurodeoxycholic Acid
Tetraodon, Comparative Toxicogenomics Database, MeSH D013657

Interactions in context:
- Taurodeoxycholic Acid binds to and results in increased activity of NR1I2 protein (PMID 21291553)
